Pathway Studio analysis of the differentially expressed proteins of extremely severe HFMD serum samples. Proteins identified in Table  were imported into PathwayAssist and an interaction map was created
Proteomic analysis of extremely severe hand, foot and mouth disease infected by enterovirus 71. Li Deng, et al. BMC Infect Dis. 2013;13:383-383. PMC3765220, Figure 4

Pathway Studio analysis of the differentially expressed proteins of extremely severe HFMD serum samples. Proteins identified in Table were imported into PathwayAssist and an interaction map was created. Each node represents either a protein entity or a control mechanism of the interaction. Shown are proteins that either bound directly to another identified protein or to another identified protein via one other protein. The legend of the interaction network is summarized on the right of the figure.

Possible Homo sapiens genes, matched automatically to the figure's text: FCN3, RDH5, RDH11, ELN, RPE65, BRCA1, RBP4, APOA1, PML, KRT1, ITIH2, FN1, APCS, PRDX2, A2M, PDGFRB, HP
